march2 (ZFIN:ZDB-GENE-050208-777)
GO-CAM causal activity model. Organism: Danio rerio.

Annotated activities:
- marchf2 acts causally upstream of or within hemopoiesis [PMID 21571218]